Organism: Listeria monocytogenes serovar 1/2a (strain ATCC BAA-679 / EGD-e)

Sub-pathway: deamido-NAD(+) from nicotinate D-ribonucleotide
Step 1 of 1: Probable nicotinate-nucleotide adenylyltransferase, gene nadD (lmo1488), UniProt Q8Y735, EC 2.7.7.18
  nicotinate beta-D-ribonucleotide + ATP + H(+) = deamido-NAD(+) + diphosphate [RHEA:22860]
  Evidence for the pathway: by sequence model

Sub-pathway: NAD(+) from deamido-NAD(+) (ammonia route)
Step 1 of 1: NH(3)-dependent NAD(+) synthetase, gene nadE (lmo1093), UniProt Q8Y825, EC 6.3.1.5
  deamido-NAD(+) + NH4(+) + ATP = AMP + diphosphate + NAD(+) + H(+) [RHEA:21188]
  Evidence for the pathway: by sequence model

Sub-pathway: iminoaspartate from L-aspartate (oxidase route)
Step 1 of 1: L-aspartate oxidase, gene nadB (lmo2023), UniProt Q8Y5N4, EC 1.4.3.16
  L-aspartate + O2 => iminosuccinate + H2O2 [RHEA:25876]
  Cofactors: FAD
  Location: Cytoplasm
  Evidence for the pathway: by similarity

Sub-pathway: quinolinate from iminoaspartate
Step 1 of 1: Quinolinate synthase, gene nadA (lmo2025), UniProt Q8Y5N2, EC 2.5.1.72
  iminosuccinate + dihydroxyacetone phosphate => quinolinate + phosphate + 2 H2O + H(+) [RHEA:25888]
  Cofactors: [4Fe-4S] cluster
  Location: Cytoplasm
  Function: Catalyzes the condensation of iminoaspartate with dihydroxyacetone phosphate to form quinolinate.
  Evidence for the pathway: by sequence model

Pathway: NAD(+) biosynthesis (cofactor biosynthesis) in Listeria monocytogenes serovar 1/2a (strain ATCC BAA-679 / EGD-e).
